Reaction catalysed:
- isochorismate + H2O = (2S,3S)-2,3-dihydroxy-2,3-dihydrobenzoate + pyruvate
Rhea reactions: isochorismate + H2O = (2S,3S)-2,3-dihydroxy-2,3-dihydrobenzoate + pyruvate (RHEA:11112)
Cofactors recorded on its proteins: Mg(2+) (3), pantetheine 4'-phosphate (3)
Pathways recorded on its proteins:
- Siderophore biosynthesis; enterobactin biosynthesis (3)
- Siderophore biosynthesis; vibriobactin biosynthesis (2)
- Siderophore biosynthesis; bacillibactin biosynthesis (1)
- Antibiotic biosynthesis; phenazine biosynthesis (1)
- Siderophore biosynthesis; vulnibactin biosynthesis (1)

Swiss-Prot proteins (10 in 10 organisms):
- Bacillus subtilis (strain 168): dhbB (P45743)
- Escherichia coli (strain K12): entB (P0ADI4)
- Escherichia coli O157:H7: entB (P0ADI5)
- Phytophthora sojae (strain P6497) (Soybean stem and root rot agent) (Phytophthora megasperma f. sp. glycines): Isc1 (G4YEI5)
- Pseudomonas chlororaphis (Pseudomonas aureofaciens): phzA (Q51518)
- Shigella flexneri: entB (P0ADI6)
- Verticillium dahliae (strain VdLs.17 / ATCC MYA-4575 / FGSC 10137) (Verticillium wilt): ISC1 (G2X4M1)
- Vibrio cholerae serotype O1 (strain ATCC 39315 / El Tor Inaba N16961): vibB (P0C6D3)
- Vibrio cholerae serotype O1 (strain ATCC 39541 / Classical Ogawa 395 / O395): vibB (A5F3F4)
- Vibrio vulnificus (strain CMCP6): venB (P74965)

This is EC 3.3.2.1, isochorismatase.
Other names: 2,3-dihydro-2,3-dihydroxybenzoate synthase
Class: Hydrolases (EC 3.-.-.-) > Acting on ether bonds (EC 3.3.-.-) > Ether hydrolases (EC 3.3.2.-)
